nucleoside and nucleotide degradation (archaea) (MetaCyc pathway)

10 reactions in ModelSEED biochemistry, ordered through shared intermediates.

1. ATP + Cytidine <=> ADP + CMP + H+
  ATP:cytidine 5'-phosphotransferase, rxn00365; EC 2.7.1.-, 2.7.1.213, 2.7.1.48; dG'0 -2.0 +/- 0.7 kcal/mol (eQuilibrator)
2. Phosphate + Adenosine <=> Adenine + Ribose 1-phosphate
  Adenosine:phosphate alpha-D-ribosyltransferase, rxn01138; EC 2.4.2.1; dG'0 1.7 +/- 0.9 kcal/mol (openTECR)
3. ADP + Ribose 1-phosphate <=> AMP + H+ + Ribose 1,5-bisphosphate
  unnamed reaction, rxn41476; EC 2.7.1.212; dG'0 -3.4 +/- 1.5 kcal/mol (dGPredictor)
4. Ribose 1,5-bisphosphate <=> D-Ribulose 1,5-bisphosphate
  ribose 1,5-bisphosphate isomerase, rxn10594; EC 5.3.1.29; dG'0 -2.2 +/- 0.3 kcal/mol (eQuilibrator)
5. H2O + CO2 + D-Ribulose 1,5-bisphosphate <=> 2 H+ + 2 3-Phosphoglycerate
  3-phospho-D-glycerate carboxy-lyase (dimerizing; D-ribulose-1,5-bisphosphate-forming), rxn00018; EC 4.1.1.39
6. Phosphate + Uridine <=> Uracil + Ribose 1-phosphate
  Uridine:phosphate alpha-D-ribosyltransferase, rxn01366; EC 2.4.2.2, 2.4.2.3; dG'0 0.5 +/- 0.9 kcal/mol (openTECR)
7. Phosphate + Guanosine <=> Guanine + Ribose 1-phosphate
  guanosine:phosphate alpha-D-ribosyltransferase, rxn01548; EC 2.4.2.1, 2.4.2.15; dG'0 2.7 +/- 0.3 kcal/mol (openTECR)
8. Phosphate + AMP <=> Adenine + Ribose 1,5-bisphosphate
  RXN-8800.c, rxn25163; dG'0 2.0 +/- 1.6 kcal/mol (dGPredictor)
9. Phosphate + CMP <=> Cytosine + Ribose 1,5-bisphosphate
  unnamed reaction, rxn40917; EC 2.4.2.57; dG'0 -1.6 +/- 0.7 kcal/mol (eQuilibrator)
10. Phosphate + UMP <=> Uracil + Ribose 1,5-bisphosphate
  unnamed reaction, rxn44204

Classes: Nucleoside and Nucleotide Degradation; Degradation/Utilization/Assimilation